N-Glycolyl-D-mannosaminolactone
KEGG compound C03948
Also called: Glycolyl-D-mannosaminolactone

## Properties
Formula: C8H13NO7
Exact mass: 235.0692
Mol weight: 235.1913

## Cross-references
PubChem: 6671
ChEBI: 27828
NIKKAJI: J2.744.789I
